NONO: innate immunity interactions
Curated in InnateDB. Organism: Homo sapiens.

CTNNB1 physically interacts with NONO (physical interaction). coimmunoprecipitation, epithelial cell, colorectal adenocarcinoma cell line, PMID 16230076
EED interacts with NONO (physical association). anti bait coimmunoprecipitation, epithelial cell, prostate gland, PMID 24457600; affinity chromatography technology, PMID 24457600
TOP1 interacts with NONO (physical association). two hybrid, PMID 17481653; affinity chromatography technology, PMID 15848144
Ubiquitination reaction involving NONO and UBB (ubiquitination reaction). ubiquitinase assay, T cell, T-lymphocyte cell line, PMID 24816145